Curated chemical-gene interactions, Comparative Toxicogenomics Database
Organism: Danio rerio

The compound results in increased expression of mRNA:
- fosab, g6pc1a.1, igfbp1b, man2b2 (PMID 32454074)

The compound results in decreased expression of mRNA:
- aoc1, chia.3 (PMID 32454074)

Effects on cell and tissue processes:
- the compound results in increased lipid droplet formation, in Liver (PMID 32454074)

Compound: Erythromycin (MeSH D004917)
